a 5-methylaminomethyl-2-(Se-phospho)selenouridine34 in tRNA (cpd45187) in ModelSEED biochemistry

formula C11H15N3O14P3R2Se, charge -3; SMILES *OP(=O)([O-])OC[C@H]1O[C@@H](n2cc(C[NH2+]C)c(=O)nc2[Se]P(=O)([O-])[O-])[C@H](O)[C@@H]1OP(=O)([O-])O*

Synonyms: tRNA containing 5-methylaminomethyl-2-selenophosphouridine

MetaCyc mnm5SeP2U

Formed in:
- H+ + Selenophosphate + a 5-methylaminomethyl-2-(S-geranyl)thiouridine34 in tRNA <=> (2E)-thiogeraniol + a 5-methylaminomethyl-2-(Se-phospho)selenouridine34 in tRNA (rxn57285)
Consumed in:
- H2O + a 5-methylaminomethyl-2-(Se-phospho)selenouridine34 in tRNA <=> Phosphate + Mnm5Se2U-containing-tRNAs (rxn59015)